Reaction: CO2 + agmatine = H(+) + L-arginine
Mass and charge balanced.
Compounds:
- CO2 (MNXM13; chebi:16526), CO2, charge 0, SMILES O=C=O
- agmatine (MNXM328; chebi:58145), C5H16N4, charge 2, SMILES NC(=[NH2+])NCCCC[NH3+]
- H(+) (MNXM1; mnx:PROTON), H, charge 1, SMILES [H+]
- L-arginine (MNXM739527; chebi:32682), C6H15N4O2, charge 1, SMILES NC(=[NH2+])NCCC[C@H]([NH3+])C(=O)[O-]

The same reaction in each source database:
- BiGG: Agmatine + CO2 CO2 = L-Arginine + H+
- BiGG: CO2 CO2 + Agmatine = L-Arginine + H+
- KEGG: L-Arginine <=> Agmatine + CO2
- MetaCyc: L-arginine + H+ => agmatine + CO2
- Rhea: L-arginine + H(+) = agmatine + CO2
- SABIO-RK: L-Arginine = CO2 + Agmatine
- ModelSEED: L-Arginine + H+ = CO2 + Agmatine
- VMH: h + L-arginine => Carbon dioxide + agmatinium(2+)

Names: Arginine decarboxylase; Arginine decarboxylase, mitochondrial; L-arginine carboxy-lyase (agmatine-forming); L-Arginine carboxy-lyase; L-arginine carboxy-lyase; R00566; SpeA; arginine decarboxylase; argininedecarboxylase; ARGDECARBOX-RXN.p; rxn180_p; arginine decarboxylase, mitochondrial; R_ARDC
EC numbers: 4.1.1.19 (arginine decarboxylase)
Source identifiers: BiGG ARGDC, BiGG ARGDCm, BiGG ARGDCpp, KEGG R00566, MetaCyc ARGDECARBOX-RXN, Rhea 17641, SABIO-RK 594, ModelSEED rxn00405, ModelSEED rxn19180, ModelSEED rxn32213, ModelSEED rxn35371, VMH ARGDC, VMH ARGDCm
MetaNetX MNXR95940
